Reaction: diphosphate + Adenylyltungstate = ATP + tungstate
Not balanced or not checked.
Compounds:
- diphosphate (MNXM11; chebi:33019), HO7P2, charge -3, SMILES [H]OP(=O)([O-])OP(=O)([O-])[O-]
- Adenylyltungstate (MNXM166898; sabiorkM:18799)
- ATP (MNXM3; chebi:30616), C10H12N5O13P3, charge -4, SMILES NC1=NC=NC2=C1N=CN2[C@@H]1O[C@H](COP(=O)([O-])OP(=O)([O-])OP(=O)([O-])[O-])[C@@H](O)[C@H]1O
- tungstate (MNXM741004; chebi:46502), O4W, charge -2, SMILES O=[W](=O)([O-])[O-]

The same reaction in each source database:
- SABIO-RK: ATP + Tungstate = Diphosphate + Adenylyltungstate

Names: sulfate adenylyltransferase
EC numbers: 2.7.7.4 (sulfate adenylyltransferase)
Source identifiers: SABIO-RK 7041
MetaNetX MNXR133147
